L-lysine biosynthesis via DAP pathway in Rhizobium etli (strain ATCC 51251 / DSM 11541 / JCM 21823 / NBRC 15573 / CFN 42)

Class: Amino-acid biosynthesis

Sub-pathway: LL-2,6-diaminopimelate from (S)-tetrahydrodipicolinate (succinylase route)
Step 1 of 3: 2,3,4,5-tetrahydropyridine-2,6-dicarboxylate N-succinyltransferase, gene dapD (RHE_CH00418), UniProt Q2KD46, EC 2.3.1.117
  (S)-2,3,4,5-tetrahydrodipicolinate + succinyl-CoA + H2O = (S)-2-succinylamino-6-oxoheptanedioate + CoA [RHEA:17325]
  Location: Cytoplasm
  Evidence for the pathway: by sequence model
Step 3 of 3: Succinyl-diaminopimelate desuccinylase, gene dapE (RHE_CH00417), UniProt Q2KD47, EC 3.5.1.18
  N-succinyl-(2S,6S)-2,6-diaminopimelate + H2O = (2S,6S)-2,6-diaminopimelate + succinate [RHEA:22608]
  Cofactors: Zn(2+), Co(2+)
  Function: Catalyzes the hydrolysis of N-succinyl-L,L-diaminopimelic acid (SDAP), forming succinate and LL-2,6-diaminopimelate (DAP), an intermediate involved in the bacterial biosynthesis of lysine and meso-diaminopimelic acid, an essential component of bacterial cell walls.
  Evidence for the pathway: by sequence model

Sub-pathway: DL-2,6-diaminopimelate from LL-2,6-diaminopimelate
Step 1 of 1: Diaminopimelate epimerase, gene dapF (RHE_CH03955), UniProt Q2K386, EC 5.1.1.7
  (2S,6S)-2,6-diaminopimelate = meso-2,6-diaminopimelate [RHEA:15393]
  Location: Cytoplasm
  Evidence for the pathway: by sequence model
